Pathway figure: Proposed schematic depicting the different outcomes of NHEJ factors in Beta-cells after DNA damage
Paper: Ku70 Functions in Addition to Nonhomologous End Joining in Pancreatic β-Cells. Omid Tavana, et al. Diabetes. 2013 Jul;62(7):2429-2438. PMC3712041, F5

Caption: Proposed schematic depicting the different outcomes of NHEJ factors in β-cells after DNA damage. We propose that pancreatic β-cells incur DNA damage from endogenous stress. However, strong DNA repair machineries, including NHEJ, actively repair this damage. In the absence of NHEJ, DNA damage accumulates, and in p53R172P mice, the unrepaired DNA damage activates p53-p21 and drives cells into senescence. This is demonstrated in the Lig4−/−p53P/P mice. The Ku70−/−p53P/P mice, however, are different because Ku70 has a function in addition to its role in NHEJ. We propose that Ku70 inhibits cell proliferation possibly through limiting the β-catenin/Wnt signaling pathway in the presence of DNA damage. Therefore, Ku70 deficiency leads to a complicated phenotype. It resembles Lig4 deficiency in the accumulation of DNA damage, but it lacks an important cell cycle break in some cells that leads to proliferation, which rescues the diabetes phenotype.
